TOB1 (Homo sapiens): relations recorded in PhosphoSitePlus

TOB1 has its phosphorylation controlled by MAPK1 [PMID 12050114, 12151396, 22252318, 26165839]; MAPK3 [PMID 12050114, 12151396, 22252318, 26165839]; MAPK9 [PMID 12050114, 12151396, 22252318, 26165839].